Relations between molecules in a Homo sapiens pathway from INOH.
Pathway Commons derived these pairs by rule from the database's reactions. Any PMIDs belong to those reactions, and may not test the pair. Where INOH names a whole class, such as kinases, every member is listed, tested or not.

- GTP affects ARAF [PMID 7758431, 11399424, 12461567, 15220003, 15221855, 15541651 and 5 more]; BRAF [PMID 1386920, 7758431, 8073291, 8601312, 9560161, 10976102 and 27 more]; RAF1 [PMID 1386920, 1639773, 1708096, 1990291, 1996324, 7758431 and 48 more].
- HRAS changes the state of ARAF [PMID 7758431, 11399424, 12461567, 15220003, 15221855, 15541651 and 5 more]; BRAF [PMID 1386920, 7758431, 8073291, 8601312, 9560161, 11278445 and 39 more]; RAF1 [PMID 1386920, 1639773, 1708096, 1990291, 1996324, 7758431 and 49 more].
- Each of KRAS, NRAS changes the state of ARAF [PMID 7758431, 11399424, 12461567, 15220003, 15221855, 15541651 and 5 more]; BRAF [PMID 1386920, 7758431, 8073291, 8601312, 9560161, 11278445 and 39 more]; RAF1 [PMID 1386920, 1639773, 1708096, 1990291, 1996324, 7758431 and 45 more].
- SOS1 changes the state of HRAS [PMID 1371879, 1377053, 1379346, 1460037, 1532814, 1549362 and 261 more]; KRAS [PMID 1371879, 1377053, 1460037, 1532814, 1569084, 1604323 and 153 more]; NRAS [PMID 1371879, 1377053, 1460037, 1532814, 1569084, 1604323 and 150 more].
- SOS2 changes the state of HRAS [PMID 7513258, 7629138, 7731718, 8387483, 8479541, 8490966 and 25 more]; KRAS, NRAS [PMID 10446041, 11399424, 12461567, 15082862, 15110798, 15179030 and 10 more].
- Found in complexes with one another: GRB2, SOS1 [PMID 8112292, 9489702, 9716598, 11071869, 11377828, 11777939 and 6 more].
- Found in complexes with one another: GRB2, SOS2 [PMID 11377828, 15220003, 15689573, 16621671, 16998536, 17097148 and 1 more].

Genes (9): ARAF, BRAF, GRB2, HRAS, KRAS, NRAS, RAF1, SOS1, SOS2
Small molecules (1): GTP

Pathway: Raf activation signaling (through Grb2 and Sos) ( CD4 T cell receptor signaling (ERK cascade) )